MNXR164900: alkylglycerophosphoethanolamine phosphodiesterase

Reaction: a 1-O-(alk-1-enyl)-sn-3-phosphoglycerol + N-(5Z,8Z,11Z,14Z-eicosatetraenoyl)-ethanolamine = a 2-lyso-(N-arachidonoyl)ethanolamine plasmalogen + H2O
Not balanced or not checked.
Compounds:
- a 1-O-(alk-1-enyl)-sn-3-phosphoglycerol (MNXM164419; metacycM:1-Alkenyl-phosphoglycerol), C5H8O6P*, charge -2, SMILES [*]/C=C/OC[C@@H](O)COP(=O)([O-])[O-]
- N-(5Z,8Z,11Z,14Z-eicosatetraenoyl)-ethanolamine (MNXM737355; chebi:2700), C22H37NO2, charge 0, SMILES CCCCC/C=C\C/C=C\C/C=C\C/C=C\CCCC(=O)NCCO
- a 2-lyso-(N-arachidonoyl)ethanolamine plasmalogen (MNXM743742; metacycM:2-Lyso-N-Arachidonoyl-Plasmalogens), C27H44NO7P*, charge -1, SMILES [*]/C=C/OC[C@@H](O)COP(=O)([O-])OCCNC(=O)CCC/C=C\C/C=C\C/C=C\C/C=C\CCCCC
- H2O (WATER; mnx:WATER), H2O, charge 0, SMILES [H]O[H]
EC numbers: 3.1.4.39 (alkylglycerophosphoethanolamine phosphodiesterase)

The same reaction in each source database:
- MetaCyc RXN-20551: a 2-lyso-(N-arachidonoyl)ethanolamine plasmalogen + H2O => a 1-O-(alk-1-enyl)-sn-3-phosphoglycerol + anandamide + H+
